5-methoxy-2-methyl-3-(all-trans-polyprenyl)benzene-1,4-diol,acceptor:oxygen oxidoreductase (5-hydroxylating)
KEGG reaction R12067

Equation
5-Methoxy-2-methyl-3-(all-trans-polyprenyl)benzene-1,4-diol + Reduced acceptor + Oxygen <=> 3-Demethylubiquinol + Acceptor + H2O

Compounds
  H2O (C00001, H2O)
  Oxygen (C00007, O2)
  Acceptor (C00028)
  Reduced acceptor (C00030)
  5-Methoxy-2-methyl-3-(all-trans-polyprenyl)benzene-1,4-diol (C19859, C13H18O3(C5H8)n)
  3-Demethylubiquinol (C21860, C13H18O4(C5H8)n)

Substrate-product pairs
  5-Methoxy-2-methyl-3-(all-trans-polyprenyl)benzene-1,4-diol / 3-Demethylubiquinol (RC00236)

Pathways
  Ubiquinone and other terpenoid-quinone biosynthesis (map00130)
  Metabolic pathways (map01100)
  Biosynthesis of secondary metabolites (map01110)
  Biosynthesis of cofactors (map01240)

Modules
  Ubiquinone biosynthesis, prokaryotes, chorismate (+ polyprenyl-PP) => ubiquinol (M00117)

Enzymes
  3-demethoxyubiquinol 3-hydroxylase (EC 1.14.99.60)

Orthologs
  3-demethoxyubiquinol 3-hydroxylase (ubiF, K03184): E. coli ubiF
  3-demethoxyubiquinol 3-hydroxylase (coq7, K06134): human COQ7; budding yeast CAT5

Comment
  general reaction

Cross-references
  RHEA: 50911
